EC 3.4.11.1: leucyl aminopeptidase (BRENDA) (part 11 of 19)
Reaction: release of an N-terminal amino acid, Xaa-/-Yaa-, in which Xaa is preferably Leu, but may be other amino acids including Pro although not Arg or Lys, and Yaa may be Pro. Amino acid amides and methyl esters are also readily hydrolysed, but rates on arylamides are exceedingly low

Specific activity:
- 1.5-4 units/mg, one unit is the amount of enzyme that causes an increase in optical density at 405 nm of 1 unit/h, substrate 0.6 mM leucine-p-nitroanilide in 1 ml of 0.05 M Tris/HCl, 1 mM CaCl2, pH 8.3; Pseudomonas aeruginosa [Cahan 2001]
- 233000 mol L-leucine-7-amido-4-methyl coumarin/mol enzyme x min; Homo sapiens [Georgiadou 2010]
- assay methods; Rattus norvegicus, Sus scrofa, Bos taurus, Oryctolagus cuniculus, Proteus vulgaris, Brassica sp., trout, Vibrio proteolyticus, Saccharomyces cerevisiae [Appel 1974, Prescott 1976, Hanson 1976]
- intestine tissue distribution of activity; Sparus aurata [Dopido 2004]
- recombinant GST-TpLAP displays a hydrolyzing activity for Leu-4-nitroanilide with a maximum activity of 46 U/ml; Taenia pisiformis [Zhang 2018b]
- specific activity of the wild-type enzyme with Leu-Xaa, Asp-Xaa, Glu-Xaa and tripeptide substrates, overview; Salmonella enterica [Mathew 2000]
- 0.0007 µmol/min/mg (purified enzyme, substrate leukotriene D4); Rattus norvegicus [Jösch 2003]
- 0.012 µmol/min/mg (crude enzyme extract, day 24 of development); Crassostrea gigas [Donald 2003]
- 0.021 µmol/min/mg (cytosolic fraction, substrate bimane-S-cysteinylglycine); Rattus norvegicus [Jösch 2003]
- 0.044 µmol/min/mg (kidney enzyme, substrate is N-(6-methoxy-2-methylpyridin-3-yl)-(S)-2-amino-4-methylpentanamide); Sus scrofa [Huang 2009]
- 0.18 µmol/min/mg (purified enzyme); Cannabis sativa [Arima 2000]
- 0.184 µmol/min/mg (cytosolic fraction, substrate cysteinylglycine); Rattus norvegicus [Jösch 2003]
- 0.192 µmol/min/mg (purified recombinant enzyme); Homo sapiens [Hattori 2000]
- 0.75 µmol/min/mg; Bos taurus [Stuart 1996]
- 0.8 µmol/min/mg (Leu-Leu-Leu, pH 8.5, 50°C); Aspergillus oryzae [Matsushita-Morita 2011]
- 0.8 µmol/min/mg (crude cell extract, at 37°C); Pagrus major [Wu 2008]
- 0.958 µmol/min/mg (substrate L-leucine-4-methylcoumaryl-7-amide, pH 7.0, 37°C); Eisenia fetida [Chen 2011]
- 1 µmol/min/mg (mutant K310V, substrate Asp-Leu); Salmonella enterica [Mathew 2000]
- 1.1 µmol/min/mg (purified enzyme, substrate bimane-S-cysteinylglycine); Rattus norvegicus [Jösch 2003]
- 1.1 µmol/min/mg (substrate leucine-p-naphthylamide); Solanum lycopersicum [Gu 1999]
- 1.5 µmol/min/mg (leucyl-p-nitroanilide assay); Sus scrofa [Oettgen 1985]
- 10.9 µmol/min/mg (purified enzyme); Bos taurus [Cappiello 2004]
- 11 µmol/min/mg (wild-type enzyme, substrate Ile-Leu and Val-Leu); Salmonella enterica [Mathew 2000]
- 11.4 µmol/min/mg (mutant enzyme N345L, using Leu-p-nitroanilide as substrate, at pH 8.0); Geobacillus kaustophilus [Chi 2008]
- 1108 µmol/min/mg; Morimus funereus [Bozic 2008]
- 112.3 µmol/min/mg (purified recombinant wild-type enzyme, substrate L-Leu-L-Arg); Solanum lycopersicum [Gu 2002]
- 126 µmol/min/mg (wild-type enzyme, substrate Asn-Leu); Salmonella enterica [Mathew 2000]
- 128 µmol/min/mg (wild-type enzyme, substrate Cys-Leu); Salmonella enterica [Mathew 2000]
- 129-223 µmol/min/mg (purified recombinant wild-type enzyme, substrate Leu-Leu); Salmonella enterica [Mathew 2000]
- 13 µmol/min/mg (purified recombinant enzyme, substrate Arg-Gly-Arg); Solanum lycopersicum [Gu 2000]
- 13 µmol/min/mg (wild-type enzyme, substrate Ser-Leu); Salmonella enterica [Mathew 2000]
- 130.4 µmol/min/mg (purified recombinant enzyme, substrate Leu-Gly); Solanum lycopersicum [Gu 2000]
- 131.3 µmol/min/mg (purified recombinant wild-type enzyme, substrate L-Phe-L-Leu); Solanum lycopersicum [Gu 2002]
- 132.5 µmol/min/mg (purified native enzyme, pH 8.5, 50°C, substrate Leu-4-nitroanilide); Bacillus subtilis [Xi 2015]
- 137 µmol/min/mg (mutant R402W, substrate Leu-Leu); Salmonella enterica [Mathew 2000]
- 139 µmol/min/mg (purified recombinant enzyme, substrate Arg-Gly); Solanum lycopersicum [Gu 2000]
- 14 µmol/min/mg (purified enzyme, substrate cysteinyl-bis-glycine); Rattus norvegicus [Jösch 2003]
- 141.6 µmol/min/mg (purified recombinant wild-type enzyme, substrate L-Leu-L-Asn); Solanum lycopersicum [Gu 2002]
- 142 µmol/min/mg (L-leucine-4-nitroanilide, pH 8.5, 50°C, 50% activity in the presence of 1 M NaCl); Aspergillus oryzae [Matsushita-Morita 2011]
- 150.4 µmol/min/mg (purified recombinant wild-type enzyme, substrate L-Leu-L-Ser); Solanum lycopersicum [Gu 2002]
- 150.9 µmol/min/mg (purified recombinant wild-type enzyme, substrate L-His-L-Leu); Solanum lycopersicum [Gu 2002]
- 153.4 µmol/min/mg (purified recombinant wild-type enzyme, substrate L-Pro-L-Leu); Solanum lycopersicum [Gu 2002]
- 155.4 µmol/min/mg (periplasm, cleavage of leucyl-hydrazide); Pseudomonas aeruginosa [Jensch 1997]
- 156 µmol/min/mg (substrate leucine-2-naphthylamide); Streptomyces rimosus [Vitale 1986]
- 156 µmol/min/mg (wild-type enzyme, substrate His-Leu); Salmonella enterica [Mathew 2000]
- 16.5 µmol/min/mg (pH 7.5, 80°C); Thermotoga maritima [Ratnayake 2003]
- 16.52 µmol/min/mg; Schistosoma mansoni [Xu 1990]
- 160 µmol/min/mg (purified recombinant wild-type enzyme, substrate L-Leu-L-Gly); Solanum lycopersicum [Gu 2002]
- 160 µmol/min/mg (wild type enzyme, using Leu-p-nitroanilide as substrate, at pH 8.0); Geobacillus kaustophilus [Chi 2008]
- 164 µmol/min/mg (wild-type enzyme, substrate Met-Leu); Salmonella enterica [Mathew 2000]
- 170.3 µmol/min/mg (purified enzyme, substrate Leu-Gly); Sus scrofa [Gu 2000]
- 171 µmol/min/mg; Phaseolus vulgaris [Mikkonen 1992]
- 18 µmol/min/mg (wild-type enzyme, substrate Thr-Leu and Ala-Leu); Salmonella enterica [Mathew 2000]
- 18.2 µmol/min/mg; Setaria cervi [Pokharel 2008]
- 18.36 µmol/min/mg (cytosol, cleavage of leucyl-hydrazide); Pseudomonas aeruginosa [Jensch 1997]
- 19 µmol/min/mg (purified enzyme, substrate Arg-Gly-Ser); Sus scrofa [Gu 2000]
- 196.7 µmol/min/mg (purified enzyme, substrate Arg-Gly-Ser); Escherichia coli [Gu 2000]
- 196.9 µmol/min/mg; Schizosaccharomyces pombe [Herrera-Camacho 2007]
- 2.12 µmol/min/mg; Aspergillus oryzae [Nakadai 1973a]
- 200.8 µmol/min/mg (purified recombinant wild-type enzyme, substrate L-Leu-L-Tyr); Solanum lycopersicum [Gu 2002]
- 202 µmol/min/mg (L-leucine-4-nitroanilide, pH 8.5, 60°C); Aspergillus oryzae [Matsushita-Morita 2011]
- 21 µmol/min/mg (purified enzyme, substrate Arg-Gly-Gly); Sus scrofa [Gu 2000]
- 214.3 µmol/min/mg (purified recombinant wild-type enzyme, substrate L-Trp-L-Leu); Solanum lycopersicum [Gu 2002]
- 221 µmol/min/mg (Leu-Arg-Pro-Gly, pH 8.5, 50°C); Aspergillus oryzae [Matsushita-Morita 2011]
- 23.7 µmol/min/mg (purified enzyme, substrate Arg-Gly-Leu or Arg-Gly-Phe); Sus scrofa [Gu 2000]
- 239 µmol/min/mg (purified recombinant wild-type enzyme, substrate Asp-Leu); Salmonella enterica [Mathew 2000]
- 240.48 µmol/min/mg (purified recombinant enzyme, pH 8.5, 50°C, substrate Leu-4-nitroanilide); Bacillus subtilis [Xi 2015]
- 241.6 µmol/min/mg (purified recombinant enzyme, substrate Leu-Gly-Gly); Solanum lycopersicum [Gu 2000]
- 25 µmol/min/mg (wild-type enzyme, substrate Trp-Leu); Salmonella enterica [Mathew 2000]
- 260 µmol/min/mg (leucylamide assay); Sus scrofa [Oettgen 1985]
- 261.3 µmol/min/mg (purified recombinant wild-type enzyme, substrate L-Thr-L-Leu); Solanum lycopersicum [Gu 2002]
- 262.3 µmol/min/mg (Leu-Gly-Arg-Ser-Gly-Gly-Asp-Ile-Ile-Lys-Lys-Met-Gln-Thr-Leu, pH 8.5, 50°C); Aspergillus oryzae [Matsushita-Morita 2011]
- 268.1 µmol/min/mg (1 mM leucyl-hydrazide, 0.05 M Tris/HCl buffer, pH 7.5); Acinetobacter calcoaceticus [Fricke 1993]
- 28.8 µmol/min/mg (mutant enzyme N345Q, using Leu-p-nitroanilide as substrate, at pH 8.0); Geobacillus kaustophilus [Chi 2008]
- 281.6 µmol/min/mg (purified recombinant wild-type enzyme, substrate L-Val-L-Leu); Solanum lycopersicum [Gu 2002]
- 3.9 µmol/min/mg (L-leucine-4-nitroanilide, pH not specified in the publication, temperature not specified in the publication); Sus scrofa [Yoon 2011]
- 300.1 µmol/min/mg (purified enzyme, substrate Arg-Gly-Gly); Escherichia coli [Gu 2000]
- 310 µmol/min/mg (mutant K310V, substrate Leu-Leu); Salmonella enterica [Mathew 2000]
- 318 µmol/min/mg (purified enzyme, substrate Leu-Gly); Escherichia coli [Gu 2000]
- 32 µmol/min/mg (wild-type enzyme, substrate Tyr-Leu); Salmonella enterica [Mathew 2000]
- 320.6 µmol/min/mg (purified recombinant wild-type enzyme, substrate L-Ala-L-Leu); Solanum lycopersicum [Gu 2002]
- 325.4 µmol/min/mg (purified recombinant wild-type enzyme, substrate L-Leu-L-Met); Solanum lycopersicum [Gu 2002]
- 345.3 µmol/min/mg (purified recombinant wild-type enzyme, substrate L-Met-L-Leu); Solanum lycopersicum [Gu 2002]
- 355.1 µmol/min/mg (purified enzyme, substrate Arg-Gly-Phe); Escherichia coli [Gu 2000]
- 39 µmol/min/mg (wild-type enzyme, substrate Phe-Leu); Salmonella enterica [Mathew 2000]
- 39.9 µmol/min/mg (purified recombinant enzyme, substrate Arg-Gly-Asp); Solanum lycopersicum [Gu 2000]
- 396.3 µmol/min/mg (purified enzyme, substrate Arg-Gly-Leu); Escherichia coli [Gu 2000]
- 3977 µmol/min/mg (after 4850.5fold purification, at 37°C); Pagrus major [Wu 2008]
- 4.1 µmol/min/mg (pH 7.5, 50°C, substrate: L-Leu-4-nitroanilide); Desulfurococcus amylolyticus [Slutskaya 2012]
- 4.2 µmol/min/mg; Lactobacillus acidophilus [Machuga 1984]
- 4.27 µmol/min/mg; Fasciola hepatica [Acosta 1998]
- 4.3 µmol/min/mg (purified enzyme, substrate Arg-Gly-Arg); Sus scrofa [Gu 2000]
- 4.4 µmol/min/mg; Homo sapiens [Kumagai 1991]
- 4.54 µmol/min/mg (substrate Leu-Gly-Gly); Aspergillus oryzae [Nakadai 1973b]
- 408 µmol/min/mg (wild-type enzyme, substrate Glu-Leu); Salmonella enterica [Mathew 2000]
- 419.3 µmol/min/mg (purified recombinant wild-type enzyme, substrate L-Leu-L-Leu); Solanum lycopersicum [Gu 2002]
- 440.9 µmol/min/mg (purified recombinant wild-type enzyme, substrate L-Leu-L-Phe); Solanum lycopersicum [Gu 2002]
- 443.1 µmol/min/mg (purified enzyme, substrate Arg-Gly); Escherichia coli [Gu 2000]
- 45.7 µmol/min/mg (purified recombinant wild-type enzyme, substrate L-Tyr-L-Leu); Solanum lycopersicum [Gu 2002]
- 47.7 µmol/min/mg (purified recombinant enzyme, substrate Arg-Gly-Ser); Solanum lycopersicum [Gu 2000]
- 49 µmol/min/mg (wild-type enzyme, substrate Gln-Leu); Salmonella enterica [Mathew 2000]
- 5.1 µmol/min/mg (kidney enzyme, substrate is L-leucine-4-nitroanilide); Sus scrofa [Huang 2009]
- 52 µmol/min/mg (purified enzyme, substrate S-nitrosocysteinylglycine); Rattus norvegicus [Jösch 2003]
- 53.2 µmol/min/mg (purified recombinant enzyme, substrate Arg-Gly-Phe); Solanum lycopersicum [Gu 2000]
- 53.5 µmol/min/mg (purified enzyme, substrate Leu-Gly-Gly); Sus scrofa [Gu 2000]
- 550 µmol/min/mg (wild-type enzyme, substrate Asp-Leu); Salmonella enterica [Mathew 2000]
- 57.1 µmol/min/mg (purified enzyme, substrate Arg-Gly); Sus scrofa [Gu 2000]
- 58 µmol/min/mg (substrate L-Leu-amide); Homo sapiens [Kohno 1986]
- 6.5 µmol/min/mg (kidney enzyme, substrate is N-(6-methoxypyridin-3-yl)-(S)-2-amino-4-methylpentanamide); Sus scrofa [Huang 2009]
- 6.64 µmol/min/mg (4-[(E)-2-[4-cyano-5-(dicyanomethylidene)-2,2-dimethyl-2,5-dihydrofuran-3-yl]ethenyl]phenyl L-leucinate, pH 7.4, 25°C); Sus scrofa [Yoon 2011]
- 60 µmol/min/mg; Lingulodinium polyedra [Sankievicz 1999]
- 604.7 µmol/min/mg (purified enzyme, substrate Leu-Gly-Gly); Escherichia coli [Gu 2000]
- 63 µmol/min/mg (mutant R402W, substrate Asp-Leu); Salmonella enterica [Mathew 2000]
- 68.7 µmol/min/mg (purified enzyme, substrate Arg-Gly-Arg); Escherichia coli [Gu 2000]
- 69.3 µmol/min/mg (purified enzyme, substrate Arg-Gly-Asp); Sus scrofa [Gu 2000]
- 7.7 µmol/min/mg (N-(6-methoxy-2-methylpyridin-3-yl),(S)-2-amino-4-methylpentanamide, pH not specified in the publication, temperature not specified in the publication); Sus scrofa [Yoon 2011]
- 70.9 µmol/min/mg (purified recombinant enzyme, substrate Arg-Gly-Leu); Solanum lycopersicum [Gu 2000]
- 77.5 µmol/min/mg (purified recombinant enzyme, substrate Arg-Gly-Gly); Solanum lycopersicum [Gu 2000]
- 790.5 µmol/min/mg (purified enzyme, substrate Arg-Gly-Asp); Escherichia coli [Gu 2000]
- 8.4 µmol/min/mg (kidney enzyme, substrate is (S)-2-amino-N-(6-(dimethylamino)pyridin-3-yl)-4-methylpentanamide); Sus scrofa [Huang 2009]
- 9.5 µmol/min/mg (purified enzyme, substrate cysteinylglycine); Rattus norvegicus [Jösch 2003]
- 9.6 µmol/min/mg (kidney enzyme, substrate is L-leucyl-4-methylcoumaryl 7-amide); Sus scrofa [Huang 2009]
- 9.8 µmol/min/mg (purified recombinant wild-type enzyme, substrate L-Leu-L-Asp); Solanum lycopersicum [Gu 2002]

Function:
- recombinant Lap1 enzyme has a conserved functional charge/dipole complex and a hydrogen bond network of Zn2-D179-S228-Q177-D229-S158 around its active center. An acidic Asp residue is found at the bottom of the substrate binding pocket, which explains its preference for basic N-terminal amino acid substrates such as Arg and Lys. Three-dimensional structure modelling of rLap1 and substrate-docking analysis; Aspergillus sojae [Huang 2015]
- regulation of the tick molecules involved in nutrient metabolism for the reproduction, including blood digestion and vitellogenesis, would help in controlling the tick population and tick-borne pathogens; Haemaphysalis longicornis [Hatta 2010]
- structure comparisons of plasmodial LAP-As from Trypanosoma brucei subsp. brucei, Trypanosoma cruzi, and Leishmania major, overview. Structural differences in LmLAP-A compared to TbLAP-A and TcLAP-A are mostly located in the loop regions; Leishmania major, Trypanosoma brucei brucei, Trypanosoma cruzi marinkellei [Timm 2017]
- structure homology modelling of Plasmodium vivax LAP using the crystal structure of Plasmodium falciparum LAP, PDB ID 3KQX, as template, overview; Plasmodium vivax [Rout 2016]
- the enzyme contains a signal peptide (residues 1-21), a peptidase_M1 domain (Pfam 01433, residues 32-398) and a leuk-A4-hydro_C domain (SMART 001263, residues 474-612) in PtLAP. Both of the putative substrate binding site GGMEN and zinc-binding motif HEXXHX18E in peptidase_M1 domain are conserved in PtLAP, locating from ressidues 282-286 and 309-332, respectively. The catalytic residues involved in aminopeptidase activity are Glu285 and Tyr395 in PtLAP, which probably act as a general base and a proton donor; Pseudoalteromonas telluritireducens [Zhang 2018a]
- evolution (leucine aminopeptidases (LAPs) are members of the aminopeptidase M1/M17 family); Homo sapiens [Wu 2019]
- evolution (phylogenetic analysis reveals that AcLAP clusters into a clade closely related with LAPs from Amoebozoa, including Dictyostelium sp.. The enzyme contains the highly conserved M17 aminopeptidase family signature sequence (NTDAEGRL, residues 425-432) and highly conserved amino acid residues for metal binding (D350, D368, D427, E429) and catalytic site formation (K357, R431). The enzyme belongs to the M17 family of proteases); Acanthamoeba castellanii [Lee 2015]
- evolution (the adipocyte-derived leucine aminopeptidase (A-LAP) is a member of the M1 family of zinc metallopeptidases); Homo sapiens, Danio rerio [Park 2014]
- evolution (the enzyme belongs to the M17 family of proteases); Taenia pisiformis, Trypanosoma brucei brucei [Zhang 2018b, Pena-Diaz 2017]
- evolution (the enzyme belongs to the M17 peptidase family); Echinococcus granulosus [Wu 2018]
- evolution (the leucine aminopeptidase (LAP) is a member of the M17 family of metalloproteases); Leishmania major, Trypanosoma brucei brucei, Trypanosoma cruzi marinkellei [Timm 2017]
- evolution (the leucine aminopeptidases (LAPs) are members of the M17 family of Zn metalloproteases); Schistosoma mansoni [Maggioli 2018]
- evolution (the putative substrate binding site GGMEN, zinc-binding motif HEXXHX18E and the catalytic residues involved in aminopeptidase activity are all conserved, PtLAP is a member of M1 leucine aminopeptidases); Pseudoalteromonas telluritireducens [Zhang 2018a]
- malfunction (S-Lap1 gene mutant homozygotes are male sterile. The male sterile phenotype of S-Lap enzyme mutants is caused by defects in paracrystalline material accumulation and abnormal structure of the elongated major mitochondrial derivatives and elongated spermatids); Drosophila melanogaster [Laurinyecz 2019]
- malfunction (S-Lap2 gene mutant homozygotes are male sterile. The male sterile phenotype of S-Lap enzyme mutants is caused by defects in paracrystalline material accumulation and abnormal structure of the elongated major mitochondrial derivatives and elongated spermatids); Drosophila melanogaster [Laurinyecz 2019]
- malfunction (S-Lap3 gene mutant homozygotes are male sterile. The male sterile phenotype of S-Lap enzyme mutants is caused by defects in paracrystalline material accumulation and abnormal structure of the elongated major mitochondrial derivatives and elongated spermatids); Drosophila melanogaster [Laurinyecz 2019]
- malfunction (S-Lap4 gene mutant homozygotes are male semi-sterile. The male sterile phenotype of S-Lap enzyme mutants is caused by defects in paracrystalline material accumulation and abnormal structure of the elongated major mitochondrial derivatives and elongated spermatids); Drosophila melanogaster [Laurinyecz 2019]
- malfunction (S-Lap5 gene mutant homozygotes are male sterile. The male sterile phenotype of S-Lap enzyme mutants is caused by defects in paracrystalline material accumulation and abnormal structure of the elongated major mitochondrial derivatives and elongated spermatids); Drosophila melanogaster [Laurinyecz 2019]
- malfunction (S-Lap6 gene mutant homozygotes are male sterile. The male sterile phenotype of S-Lap enzyme mutants is caused by defects in paracrystalline material accumulation and abnormal structure of the elongated major mitochondrial derivatives and elongated spermatids); Drosophila melanogaster [Laurinyecz 2019]
- malfunction (S-Lap7 gene mutant homozygotes are male sterile. The male sterile phenotype of S-Lap enzyme mutants is caused by defects in paracrystalline material accumulation and abnormal structure of the elongated major mitochondrial derivatives and elongated spermatids); Drosophila melanogaster [Laurinyecz 2019]
- malfunction (S-Lap8 gene mutant homozygotes are male sterile. The male sterile phenotype of S-Lap enzyme mutants is caused by defects in paracrystalline material accumulation and abnormal structure of the elongated major mitochondrial derivatives and elongated spermatids); Drosophila melanogaster [Laurinyecz 2019]
- malfunction (TbLAP1 knockdown results in delayed cytokinesis and ectopic expression leading to kDNA loss and decreased cell proliferation. Knockdown of TbLAP1 by RNAi leads to accumulation of 2K2N cells. Recombinant Ectopic expression of HA-tagged TbLAP1 in procyclic Trypanosoma brucei induces a significant growth defect, which is manifested by the accumulation of 0K1N cells and a defect in mt membrane potential. RNAi-mediated downregulation of TbLAP1 results in a growth defect); Trypanosoma brucei brucei [Pena-Diaz 2017]
- malfunction (bestatin and knockdown of LAP3 upregulate phosphorylation of Hsp27 and downregulate expression of fascin. Phosphorylation of Akt and expression of matrix metalloproteinase-2/9 can also be downregulated. LAP3 overexpression showed the opposite results); Homo sapiens [Fang 2019]
- malfunction (disruption of the LAP-A hexameric structure increases chaperone activity); Solanum lycopersicum [Scranton 2012]
- malfunction (disruption of the pepZ gene results in an attenuation of virulence in both localized and systemic models of infection); Staphylococcus aureus [Carroll 2012]
- malfunction (inhibition of LAP with bestatin does not adversely affect growth of Staphylococcus aureus or biofilm formation); Staphylococcus aureus [Carroll 2013]
- malfunction (knockdown of A-LAP expression by siRNA inhibits HUVEC angiogenesis); Homo sapiens [Park 2014]
- malfunction (lack of extracellular PaAP in biofilms leading to bacterial cell death implies that PaAP might function as a nutrient recycler within a biofilm. Biomass reduction of mutant DELTApaaP grown under a continuous media flow has one day delay compared with the DELTApaaP pellicles grown on static media. Lack of extracellular PaAP triggers bacterial cell death and bacterial cell death in DELTApaaP biofilms is independent of Psl, while the disruption of DELTApaaP biofilms is a result of the degradation of Psl matrix by PslG released from the dead bacteria within biofilms, which in turn led to the dispersion of live bacteria from biofilms into effluents); Pseudomonas aeruginosa [Zhao 2018]
- malfunction (lack or downregulation of AcLAP activity causes ultrastructural changes of the cell wall in Acanthamoeba castellanii that are closely associated with inhibition of cyst formation); Acanthamoeba castellanii [Lee 2015]
- malfunction (lysates from pepZ mutant cells show leucine aminopeptidase activity comparable to that of the wild-type strain suggesting that the majority of leucine aminopeptidase activity observed in Staphylococcus aureus cells comes from PepS, and not LAP); Staphylococcus aureus [Carroll 2013]
- physiological function (AcLAP is a typical M17 family enzyme that plays an essential role during encystation of Acanthamoeba castellanii); Acanthamoeba castellanii [Lee 2015]
- physiological function (LAP is required for survival inside human macrophages); Staphylococcus aureus [Carroll 2012]
- physiological function (LAP may play regulatory roles in protein biosynthesis and degradation in basophilic cells); Haemaphysalis longicornis [Hatta 2009]
- physiological function (LAP plays a central role in hatching of the miracidium from the schistosome egg); Schistosoma mansoni [Rinaldi 2009]
- physiological function (LAP plays a vital role in the development of oocytes, vitellogenesis); Haemaphysalis longicornis [Hatta 2010]
- physiological function (LAP-A exhibits chaperone activity which is independant of its peptidase activity); Solanum lycopersicum [Scranton 2012]
- physiological function (M17 leucine amino peptidase (M17 LAP) plays an important role in the hydrolysis of amino acids essential for growth and development of Plasmodium vivax); Plasmodium vivax [Rout 2016]
- physiological function (adipocyte-derived leucine aminopeptidase (A-LAP) plays a crucial role in angiogenesis); Homo sapiens, Danio rerio [Park 2014]
- physiological function (enzymatic properties to participate in generating or destroying MHC class I-presented peptides); Homo sapiens [Georgiadou 2010]
- physiological function (enzyme Lap1 improves the degree of hydrolysis of casein and soy protein hydrolysates and also decreases their bitterness, indicating its potential utility in food production); Aspergillus sojae [Huang 2015]
- physiological function (expression of leucine aminopeptidase 3 (LAP3) is associated with the prognosis for and malignant transformation of many types of tumors); Homo sapiens [Wu 2019]
- physiological function (immunization with recombinant Fasciola gigantica LAP (FgLAP) elicits high levels of immune responses and protection against Fasciola gigantica in mice); Fasciola gigantica [Changklungmoa 2013]
- physiological function (isozyme SmLAP1 is involved in digestion); Schistosoma mansoni [Maggioli 2018]
- physiological function (key roles in senescence, stress response and amino acid turn over); Arabidopsis thaliana [Waditee-Sirisattha 2011]

References:
[Appel 1974] Appel, W. Aminopeptidasen und Aminosaeurearylamidasen (1974), Methods Enzym. Anal. , 3rd Ed. (Bergmeyer, H. U. , ed. ), 1, 987-1015.
[Prescott 1976] Prescott, J.M.; Wilkes, S.H. Aeromonas aminopeptidase (1976), Methods Enzymol., 45, 530-543.
[Kohno 1986] Kohno, H.; Kanda, S.; Kanno, T. Immunoaffininty purification and characterization of leucine aminopeptidase from human liver (1986), J. Biol. Chem., 61, 10744-10748.
[Vitale 1986] Vitale, L.; Renko, M.; Lenarcic, B.; Turk, V.; Pokorny, M. Streptomyces rimosus extracellular proteases (1986), Appl. Microbiol. Biotechnol., 23, 449-455.
[Oettgen 1985] Oettgen, H.C.; Taylor, A. Purification, preliminary characterization, and immunological comparison of hog lens leucine aminopeptidase (EC 3.4.11.1) with hog kidney and beef lens aminopeptidase (1985), Anal. Biochem., 146, 238-245.
[Machuga 1984] Machuga, E.J.; Ives, D.H. Isolation and characterization of an aminopeptidase from Lactobacillus acidophilus (1984), Biochim. Biophys. Acta, 789, 26-36.
[Nakadai 1973a] Nakadai, T.; Nasuno, S.; Iguchi, N. Purification and properties of leucine aminopeptidase I from Aspergillus oryzae (1973), Agric. Biol. Chem., 37, 757-765.
[Nakadai 1973b] Nakadai, T.; Nasuno, S.; Iguchi, N. Purification and properties of leucine aminopeptidase II from Aspergillus oryzae (1973), Agric. Biol. Chem., 37, 767-774.
[Stuart 1996] Stuart, D.D.; Doughty, M.J. In vitro UVB irradiation of bovine crystalline lens causes cell damage and reduction in leucine aminopeptidase activity in lens epithelium (1996), J. Photochem. Photobiol. B, Biol., 32, 81-87.
[Hanson 1976] Hanson, H.; Frohne, M. Crystalline leucine aminopeptidase from lens (1976), Methods Enzymol., 45, 504-521.
[Mikkonen 1992] Mikkonen, A. Purification and characterization of leucine aminopeptidase from kidney bean cotyledons (1992), Physiol. Plant., 84, 393-398.
[Gu 1999] Gu, Y.Q.; Holzer, F.M.; Walling, L. Overexpression, purification and biochemical characterization of the wound-induced leucine aminopeptidase of tomato (1999), Eur. J. Biochem., 263, 726-735.
[Sankievicz 1999] Sankievicz, D.; Colepicolo, P. A new member of the leucyl aminopeptidase family purified and identified from a marine unicellular algae (1999), Biochem. Biophys. Res. Commun., 262, 557-561.
[Kumagai 1991] Kumagai, Y.; Watanabe, Y.; Fujimoto, Y. Purification and characterization of leucine-specific aminopeptidase from the soluble fraction of human placenta (1991), Biochem. Med. Metab. Biol., 46, 110-118.
[Xu 1990] Xu, Y.Z.; Shawar, S.M.; Dresden, M.H. Schistosoma mansoni: Purification and characterization of a membrane-associated leucine aminopeptidase (1990), Exp. Parasitol., 70, 124-133.
[Acosta 1998] Acosta, D.; Goni, F.; Carmona, C. Characterization and partial purification of a leucine aminopeptidase from Fasciola hepatica (1998), J. Parasitol., 84, 1-7.
[Mathew 2000] Mathew, Z.; Knox, T.M.; Miller, C.G. Salmonella enterica serovar Typhimurium peptidase B is a leucyl aminopeptidase with specificity for acidic amino acids (2000), J. Bacteriol., 182, 3383-3393.
[Cappiello 2004] Cappiello, M.; Lazzarotti, A.; Buono, F.; Scaloni, A.; D'ambrosio, C.; Amodeo, P.; Mendez, B.L.; Pelosi, P.; Del Corso, A.; Mura, U. New role for leucyl aminopeptidase in glutathione turnover (2004), Biochem. J., 378, 35-44.
[Jösch 2003] Jösch, C.; Klotz, L.O.; Sies, H. Identification of cytosolic leucyl aminopeptidase (EC 3.4.11.1) as the major cysteinylglycine-hydrolysing activity in rat liver (2003), Biol. Chem., 384, 213-218.
[Donald 2003] Donald, K.M.; Day, A.J.; Smerdon, G.R.; Cross, L.J.; Hawkins, A.J.S. Quantification of gene transcription and enzyme activity for functionally important proteolytic enzymes during early development in the Pacific oyster Crassostrea gigas (2003), Comp. Biochem. Physiol. B, 136, 383-392.
[Gu 2000] Gu, Y.Q.; Walling, L.L. Specificity of the wound-induced leucine aminopeptidase (LAP-A) of tomato. Activity on dipeptide and tripeptide substrates (2000), Eur. J. Biochem., 267, 1178-1187.
[Gu 2002] Gu, Y.Q.; Walling, L.L. Identification of residues critical for activity of the wound-induced leucine aminopeptidase (LAP-A) of tomato (2002), Eur. J. Biochem., 269, 1630-1640.
[Hattori 2000] Hattori, A.; Kitatani, K.; Matsumoto, H.; Miyazawa, S.; Rogi, T.; Tsuruoka, N.; Mizutani, S.; Natori, Y.; Tsujimoto, M. Characterization of recombinant human adipocyte-derived leucine aminopeptidase expressed in chinese hamster ovary cells (2000), J. Biochem., 128, 755-762.
[Arima 2000] Arima, K.; Uchikoba, T.; Shimada, M.; Yonezawa, H.; Kaneda, M. Purification and some properties of an aminopeptidase from the seeds of Cannabis sativa (2000), Biosci. Biotechnol. Biochem., 64, 1055-1057.
[Dopido 2004] Dopido, R.; Rodriguez, C.; Gomez, T.; Acosta, N.G.; Diaz, M. Isolation and characterization of enterocytes along the intestinal tract of the gilthead seabream (Sparus aurata L.) (2004), Comp. Biochem. Physiol. A, 139, 21-31.
[Fricke 1993] Fricke, B.; Aurich, H. Periplasmic aminopeptidases in Acinetobacter calcoaceticus and Pseudomonas aeruginosa (1993), J. Basic Microbiol., 33, 291-299.
[Jensch 1997] Jensch, T.; Fricke, B. Localization of alanyl aminopeptidase and leucyl aminopeptidase in cells of Pseudomonas aeruginosa by application of different methods for periplasm release (1997), J. Basic Microbiol., 37, 115-128.
[Cahan 2001] Cahan, R.; Axelrad, I.; Safrin, M.; Ohmann, D.E.; Kessler, E. A secreted aminopeptidase of Pseudomonas aeruginosa (2001), J. Biol. Chem., 276, 43645-43652.
[Pokharel 2008] Pokharel, D.R.; Rathaur, S. Purification and characterization of a leucine aminopeptidase from the bovine filarial parasite Setaria cervi (2008), Acta Trop., 106, 1-8.
[Bozic 2008] Bozic, N.; Ivanovic, J.; Nenadovic, V.; Bergstroem, J.; Larsson, T.; Vujcic, Z. Purification and properties of major midgut leucyl aminopeptidase of Morimus funereus (Coleoptera, Cerambycidae) larvae (2008), Comp. Biochem. Physiol. B, 149, 454-462.
[Herrera-Camacho 2007] Herrera-Camacho, I.; Rosas-Murrieta, N.H.; Rojo-Dominguez, A.; Millan, L.; Reyes-Leyva, J.; Santos-Lopez, G.; Suarez-Rendueles, P. Biochemical characterization and structural prediction of a novel cytosolic leucyl aminopeptidase of the M17 family from Schizosaccharomyces pombe (2007), FEBS J., 274, 6228-6240.
[Chi 2008] Chi, M.C.; Ong, P.L.; Hsu, W.H.; Chen, Y.H.; Huang, H.B.; Lin, L.L. Role of the invariant Asn345 and Asn435 residues in a leucine aminopeptidase from Bacillus kaustophilus as evaluated by site-directed mutagenesis (2008), Int. J. Biol. Macromol., 43, 481-487.
[Wu 2008] Wu, G.P.; Cao, M.J.; Chen, Y.; Liu, B.X.; Su, W.J. Leucine aminopeptidase from red sea bream (Pagrus major) skeletal muscle: purification, characterization, cellular location, and tissue distribution (2008), J. Agric. Food Chem., 56, 9653-9660.
[Huang 2009] Huang, H.; Tanaka, H.; Hammock, B.D.; Morisseau, C. Novel and highly sensitive fluorescent assay for leucine aminopeptidases (2009), Anal. Biochem., 391, 11-16.
[Hatta 2009] Hatta, T.; Tsuji, N.; Miyoshi, T.; Alim, M.A.; Islam, M.K.; Fujisaki, K. Leucine aminopeptidase in the ixodid tick Haemaphysalis longicornis: endogenous expression profiles in midgut (2009), J. Vet. Med. Sci., 71, 589-594.
[Rinaldi 2009] Rinaldi, G.; Morales, M.E.; Alrefaei, Y.N.; Cancela, M.; Castillo, E.; Dalton, J.P.; Tort, J.F.; Brindley, P.J. RNA interference targeting leucine aminopeptidase blocks hatching of Schistosoma mansoni eggs (2009), Mol. Biochem. Parasitol., 167, 118-126.
[Hatta 2010] Hatta, T.; Tsuji, N.; Miyoshi, T.; Islam, M.K.; Alim, M.A.; Yamaji, K.; Anisuzzaman, K.; Fujisaki, K. Leucine aminopeptidase, HlLAP, from the ixodid tick Haemaphysalis longicornis, plays vital roles in the development of oocytes (2010), Parasitol. Int., 59, 286-289.
[Yoon 2011] Yoon, H.Y.; Shim, S.H.; Baek, L.J.; Hong, J.I. Small-molecule probe using dual signals to monitor leucine aminopeptidase activity (2011), Bioorg. Med. Chem. Lett., 21, 2403-2405.
[Matsushita-Morita 2011] Matsushita-Morita, M.; Tada, S.; Suzuki, S.; Hattori, R.; Marui, J.; Furukawa, I.; Yamagata, Y.; Amano, H.; Ishida, H.; Takeuchi, M.; Kashiwagi, Y.; Kusumoto, K. Overexpression and characterization of an extracellular leucine aminopeptidase from Aspergillus oryzae (2011), Curr. Microbiol., 62, 557-564.
[Georgiadou 2010] Georgiadou, D.; Hearn, A.; Evnouchidou, I.; Chroni, A.; Leondiadis, L.; York, I.A.; Rock, K.L.; Stratikos, E. Placental leucine aminopeptidase efficiently generates mature antigenic peptides in vitro but in patterns distinct from endoplasmic reticulum aminopeptidase 1 (2010), J. Immunol., 185, 1584-1592.
[Waditee-Sirisattha 2011] Waditee-Sirisattha, R.; Shibato, J.; Rakwal, R.; Sirisattha, S.; Hattori, A.; Nakano, T.; Takabe, T.; Tsujimoto, M. The Arabidopsis aminopeptidase LAP2 regulates plant growth, leaf longevity and stress response (2011), New Phytol., 191, 958-969.
[Chen 2011] Chen, S.; Cao, M.; Su, W.; Wu, G. Purification and characterization of a novel leucine aminopeptidase from the earthworm Eisenia foetida (2011), Process Biochem., 46, 1641-1648.
[Slutskaya 2012] Slutskaya, E.S.; Bezsudnova, E.Y.; Mardanov, A.V.; Gumerov, V.M.; Rakitina, T.V.; Popov, V.O.; Lipkin, V.M. Characterization of a novel M42 aminopeptidase from crenarchaeon Desulfurococcus kamchatkensis (2012), Dokl. Biochem. Biophys., 442, 30-32.
[Carroll 2013] Carroll, R.K.; Veillard, F.; Gagne, D.T.; Lindenmuth, J.M.; Poreba, M.; Drag, M.; Potempa, J.; Shaw, L.N. The Staphylococcus aureus leucine aminopeptidase is localized to the bacterial cytosol and demonstrates a broad substrate range that extends beyond leucine (2013), Biol. Chem., 394, 791-803.
[Scranton 2012] Scranton, M.A.; Yee, A.; Park, S.Y.; Walling, L.L. Plant leucine aminopeptidases moonlight as molecular chaperones to alleviate stress-induced damage (2012), J. Biol. Chem., 287, 18408-18417.
[Carroll 2012] Carroll, R.K.; Robison, T.M.; Rivera, F.E.; Davenport, J.E.; Jonsson, I.M.; Florczyk, D.; Tarkowski, A.; Potempa, J.; Koziel, J.; Shaw, L.N. Identification of an intracellular M17 family leucine aminopeptidase that is required for virulence in Staphylococcus aureus (2012), Microbes Infect., 14, 989-999.
[Changklungmoa 2013] Changklungmoa, N.; Kueakhai, P.; Riengrojpitak, S.; Chaithirayanon, K.; Chaichanasak, P.; Preyavichyapugdee, N.; Chantree, P.; Sansri, V.; Itagaki, T.; Sobhon, P. Immunization with recombinant leucine aminopeptidase showed protection against Fasciola gigantica in mice (2013), Parasitol. Res., 112, 3653-3659.
[Ratnayake 2003] Ratnayake, S.; Selvarkumar, P.; Hayashi, K. A putative proline iminopeptidase of Thermotoga maritima is a leucine aminopeptidase with lysine-p-nitroanilide hydrolyzing activity (2003), Enzyme Microb. Technol., 32, 414-421 .
[Huang 2015] Huang, W.Q.; Zhong, L.F.; Meng, Z.Z.; You, Z.J.; Li, J.Z.; Luo, X.C. The structure and enzyme characteristics of a recombinant leucine aminopeptidase rLap1 from Aspergillus sojae and its application in debittering (2015), Appl. Biochem. Biotechnol., 177, 190-206 .
[Park 2014] Park, H.; Shim, J.S.; Kim, B.S.; Jung, H.J.; Huh, T.L.; Kwon, H.J. Purpurin inhibits adipocyte-derived leucine aminopeptidase and angiogenesis in a zebrafish model (2014), Biochem. Biophys. Res. Commun., 450, 561-567 .
[Rout 2016] Rout, S.; Mahapatra, R.K. In silico screening of novel inhibitors of M17 leucine amino peptidase (LAP) of Plasmodium vivax as therapeutic candidate (2016), Biomed. Pharmacother., 82, 192-201 .
[Zhang 2018a] Zhang, H.; Wang, H.; Liu, R.; Wang, L.; Song, L. Cloning and characterization of a leucine aminopeptidase from Pseudoalteromonas telluritireducens DSM 16098, a strain isolated from hydrothermal vents fluid (2018), Deep-Sea Res. Part I: Oceanogr. Res. Pap., 138, 114-121 .
[Wu 2019] Wu, H.; Jiang, W.; Li, B.; Yang, H.; Zhao, X.; Zhang, H.; Wang, S.; Peng, L.; Wang, L.; Wang, X.; Dai, G.; Fang, C. A new method to evaluate the enzyme-suppressing activity of a leucine aminopeptidase 3 inhibitor (2019), Drug Discov. Ther., 13, 17-21 .
[Zhao 2018] Zhao, T.; Zhang, Y.; Wu, H.; Wang, D.; Chen, Y.; Zhu, M.-J.; Ma, L.Z. Extracellular aminopeptidase modulates biofilm development of Pseudomonas aeruginosa by affecting matrix exopolysaccharide and bacterial cell death (2018), Environ. Microbiol. Rep., 10, 583-593 .
[Zhang 2018b] Zhang, S.; Cai, X.; Luo, X.; Wang, S.; Guo, A.; Hou, J.; Wu, R. Molecular cloning and characterization of leucine aminopeptidase gene from Taenia pisiformis (2018), Exp. Parasitol., 186, 1-9 .
[Wu 2018] Wu, M.; Yan, M.; Xu, J.; Liang, Y.; Gu, X.; Xie, Y.; Jing, B.; Lai, W.; Peng, X.; Yang, G. Expression, tissue localization and serodiagnostic potential of Echinococcus granulosus leucine aminopeptidase (2018), Int. J. Mol. Sci., 19, 1063-1075 .
[Xi 2015] Xi, H.; Tian, Y.; Zhou, N.; Zhou, Z.; Shen, W. Characterization of an N-glycosylated Bacillus subtilis leucine aminopeptidase expressed in Pichia pastoris (2015), J. Basic Microbiol., 55, 236-246 .
[Fang 2019] Fang, C.; Zhang, J.; Yang, H.; Peng, L.; Wang, K.; Wang, Y.; Zhao, X.; Liu, H.; Dou, C.; Shi, L.; Zhao, C.; Liang, S.; Li, D.; Wang, X. Leucine aminopeptidase 3 promotes migration and invasion of breast cancer cells through upregulation of fascin and matrix metalloproteinases-2/9 expression (2019), J. Cell. Biochem., 120, 3611-3620 .
[Maggioli 2018] Maggioli, G.; Rinaldi, G.; Giaudrone, I.; Berasain, P.; Tort, J.F.; Brindley, P.J.; Carmona, C. Expression, purification and characterization of two leucine aminopeptidases of the blood fluke, Schistosoma mansoni (2018), Mol. Biochem. Parasitol., 219, 17-23 .
[Timm 2017] Timm, J.; Valente, M.; Garcixada-Caballero, D.; Wilson, K.; Gonzalez-Pacanowska, D. Structural characterization of acidic M17 leucine aminopeptidases from the TriTryps and evaluation of their role in nutrient starvation in Trypanosoma brucei (2017), mSphere, 2, e00226-17 .
[Laurinyecz 2019] Laurinyecz, B.; Vedelek, V.; Kovacs, A.L.; Szilasi, K.; Lipinszki, Z.; Slezak, C.; Darula, Z.; Juhasz, G.; Sinka, R. Sperm-leucylaminopeptidases are required for male fertility as structural components of mitochondrial paracrystalline material in Drosophila melanogaster sperm (2019), PLoS Genet., 15, e1007987 .
[Lee 2015] Lee, Y.R.; Na, B.K.; Moon, E.K.; Song, S.M.; Joo, S.Y.; Kong, H.H.; Goo, Y.K.; Chung, D.I.; Hong, Y. Essential role for an M17 leucine aminopeptidase in encystation of Acanthamoeba castellanii (2015), PLoS ONE, 10, e0129884 .
[Pena-Diaz 2017] Pena-Diaz, P.; Vancova, M.; Resl, C.; Field, M.C.; Lukes, J. A leucine aminopeptidase is involved in kinetoplast DNA segregation in Trypanosoma brucei (2017), PLoS Pathog., 13, e1006310 .